Curated chemical-gene interactions, Comparative Toxicogenomics Database
Organism: Homo sapiens

The compound results in decreased activity of protein:
- CYP1A2, CYP2D6 (PMID 29753067)

Compound: 5-hydroxy-6,7,8,3',4'-pentamethoxyflavone (MeSH C553978)
